2-amino-1-methyl-6-phenylimidazo(4,5-b)pyridine
Rattus norvegicus, Comparative Toxicogenomics Database, MeSH C049584

2-amino-1-methyl-6-phenylimidazo(4,5-b)pyridine results in increased expression of mRNA:
- Acta2, Actb, Actg1, Adss1, Alb, Aldoa, Amelx, Arhgef1, Arhgef3, Atp2a1, Atp5f1b, Atp5mc1, Atp5mc3, Atp5pb, Bag1, Btf3, Btn1a1, Bysl, Bzw2, Ca2, Caprin1, Cct2, Cct4, Cct5, Cct7, Cct8, Cd24, Cd81, Cdk2ap1, Chrnb2, Ckm, Clk2, Cnbp, Cnn1, Col12a1, Col1a1, Col1a2, Col2a1, Cox6c, Cox7a2, Cox7c, Csn1s1, Csn2, Csn3, Dab2, Dag1, Dapk3, Dcn, Dhx15, Dnah11, Edn1, Ehf, Eif5a, Erh, Erp44, G0s2, Glul, Gnai2, Golga4, Gpx4, Gspt1, Gsta3, H3f3b, Hmgn1, Hmgn2, Hsd17b10, Hsp90aa1, Hsp90ab1, Hspa5, Hspa8, Hspd1, Hspe1, Hsph1, Id2, Ifnar2, Igfbp2, Impdh2, Kcnk1, Krt19, Laptm4b, Lcn2, Lrp1, Ltbp3, Lum, Manf, Matr3, Mdk, Mfge8, Mknk2, Mt1a, Mt2, Mutyh, Myh11, Myl6, Ndufa2, Nnat, Nop10, Npm1, Numb, Pabpc2, Papola, Pcbp1, Pck1, Pcna, Pde10a, Pdia4, Phgdh, Pkm, Ppic, Prcc, Prdx2, Psma2, Psma6, Psmb1, Psmb2, Psmb4, Psmb6, Psmb9, Psme1, Ptges3, Qki, Rab11a, Rab1a, Rab1b, Rab2a, Rac2, Rack1, Ralb, Rbbp4, Rbp7, Rnd3, Rpl10a, Rpl12, Rpl13, Rpl13a, Rpl19, Rpl21, Rpl22, Rpl26, Rpl27a, Rpl28, Rpl3, Rpl35, Rpl35a, Rpl36, Rpl37a, Rpl41, Rpl7, Rpl8, Rplp0 (PMID 15215175)
- Rplp1, Rplp2, Rps11, Rps14, Rps15, Rps17, Rps19, Rps2, Rps23, Rps24, Rps29, Rps3, Rps3a, Rps5, Rps6, Rps7, Rpsa, Scd, Scd2, Sec61g, Sem1, Slc25a4, Slc25a5, Slc30a4, Snrpd1, Snrpe, Snrpf, Snrpg, Sox9, Spint2, Sqstm1, Srsf2, Ssbp3, Strn4, Sub1, Syn1, Taf10, Tagln, Tbpl1, Tcp1, Tf, Timp3, Tpm2, Tram1, Uba1, Wap, Xpo1, Xrcc1, Zbtb17, Zbtb44, Zfp148 (PMID 15215175)
- Actn4, Anxa1, Atp5if1, Basp1, Cask, Ccnd1, Cdk4, Cnn3, Dbi, Eef1a1, Eno1, Ezr, Furin, Ggt1, Gss, Krt5, Lsr, Mdh2, Mgp, Mif, Nsmf, Pdgfa, Pebp1, Phb1, Plk2, Ptbp1, Ran, Rbp1, Rpl6, Scd, Slc12a2, Stat5a, Stmn1, Tle4, Tpm3, Tubb2b, Ywhaz (PMID 12376462)
- Acad8, Acmsd, Aldh1a3, Aldh3a1, Aldh7a1, Aox4, Ggt7, Gpx1, Gpx3, Gpx7, Gpx8, Gsta6, Haao, Hmgcll1, Idh2, Ido1, Il4i1, Kmo, Kynu, Maob, Mccc1, Oxct1, Smox, Sms, Srm (PMID 33945839)
- Ccna2, Ccnb2, Cdca3, Cdk1, Cdkn1a, Ckap2, Cks2, Hmgb2, Hspa1a, Kif20a, Melk, Mt1a, Nusap1, Pbk, Pclaf, Prc1, Racgap1, Rrm2, Spc25, Top2a, Ube2c, Ube2t, Ugt1a1, Zfp367 (PMID 29877212)
- A2m, Ascl2, Ccl20, Ccnd2, Cxcl10, Defa24, Defal1, Gstm5, Id3, Il1b, Mmp12, Mmp7, Myc, Ratnp-3b, S100a9, Serpinb5, Sh3kbp1, Slc22a1 (PMID 15059925)
- Ccnh, Il6st, Pik3r1, Rasa1 (PMID 12606953)
- Egfr, Erbb2, Tgfa (PMID 8603490)
- Esr1, Esr2, Pgr (PMID 15637090)
- Cyp1a2, Mgmt (PMID 12706856)
- Fos, Jun (PMID 23313794)
- Ctnnb1 (PMID 23466459)
- Gpx2 (PMID 18056462)
- Id4 (PMID 14633621)
- Ppara (PMID 11137312)
- Ptger1 (PMID 11751431)

2-amino-1-methyl-6-phenylimidazo(4,5-b)pyridine results in decreased expression of mRNA:
- 4930438A08Rikl, Aadat, Acaa1a, Acadm, Acads, Acsf3, Aldh1b1, Aldh2, Aldh3a2, Aldh3b1, Aldh6a1, Aldh9a1, Aoc1, Aoc3, Aox3, Auh, Cat, Chac2, Cndp1, Cyp1a1, Cyp1b1, Ddc, Dpyd, Gcdh, Ggct, Ggt1, Gpx4, Gsr, Gsta3, Gsta4, Gstm2, Gstk1, Gstm4, Gsto1, Gstp1, Hadh, Hadhb, Hibch, Hsd17b10, Idh1, Inmt, Ivd, Kyat3, Maoa, Mcee, Mgst1, Mgst2, Mgst3, Mlycd, Nat8f1, Nat8f3, Pcca, Tph1, Tph2 (PMID 33945839)
- Acta2, Actg2, Cacna2d1, Ca4, Ckm, Cryab, Dmbt1, Gap43, Gucy1a1, Hmgcs2, Hspa2, Hspb1, Igfbp1, Itga7, Maob, Mep1a, Ndrg2, Pcp4, Plcb1, Rhoj, Sult1a1, Tagln, Tcf19 (PMID 15059925)
- Alb, Apoc2, Btn1a1, Capg, Cd74, Csn2, Csn3, Gpc3, Hbb-b1, Igfbp2, Lmo4, Mt2, Nfe2l3, Ralb, Rhoa, Rpl36, RT1-Da, Scd, Slc5a6, Slpi, Tfcp2l1, Wap (PMID 15215175)
- Adcy5, Aqp1, Col5a1, mt-Co1, Des, Efemp1, Ephx1, Fn1, Gda, HBA1, Id3, Insig1, Lin7a, Lpl, Padi4, S1pr1, Scarb1, Selenop, Slc25a10, Tkt, Xdh (PMID 12376462)
- Acta1, Hbb-b1, Loxl2, Morc4, Psat1, Ptprm, Serpinh1, Tcerg1l, Tnnc2, Trappc9 (PMID 29877212)
- Cdkn2a (PMID 23313794)
- Rasgrf2 (PMID 12606953)

2-amino-1-methyl-6-phenylimidazo(4,5-b)pyridine results in increased expression of protein:
- Ccnd1, Pdgfa, Phb1, Rbp1, Stat5a (PMID 12376462)
- Ccnh, Il6st, Pik3r1, Rasa1 (PMID 12606953)
- Cyp1a1, Cyp1a2, Cyp2b2 (PMID 15598703)
- Esr1, Esr2, Pgr (PMID 15637090)
- Fos, Jun (PMID 23313794)
- Hmgb2, Mki67 (PMID 29877212)
- Cdk4 (PMID 14522882)
- Ctnnb1 (PMID 14507667)
- Gpx2 (PMID 18056462)
- Id4 (PMID 14633621)

2-amino-1-methyl-6-phenylimidazo(4,5-b)pyridine results in increased methylation of promoter:
- Angptl4, Coro1a, Ndn, Tmem37, Tp53i3 (PMID 21489049)

2-amino-1-methyl-6-phenylimidazo(4,5-b)pyridine results in increased mutagenesis of gene:
- Apc (PMID 11181456)
- Ctnnb1 (PMID 10965019)
- Hprt1 (PMID 11289141)
- Hras (PMID 11165753)

2-amino-1-methyl-6-phenylimidazo(4,5-b)pyridine results in decreased expression of protein:
- Brca1 (PMID 12203372)
- Cdkn2a (PMID 23313794)
- Mki67 (PMID 23535288)
- Rasgrf2 (PMID 12606953)

2-amino-1-methyl-6-phenylimidazo(4,5-b)pyridine results in increased expression of:
- Nfkb1, Nox1, Nox4, Rela (PMID 20715105)

2-amino-1-methyl-6-phenylimidazo(4,5-b)pyridine results in increased mutagenesis of:
- Apc (PMID 9202738)

2-amino-1-methyl-6-phenylimidazo(4,5-b)pyridine results in increased activity of protein:
- Cat (PMID 23313794)

2-amino-1-methyl-6-phenylimidazo(4,5-b)pyridine results in increased expression of protein modified form:
- Rb1 (PMID 14522882)

Interactions in context:
- ABCC2 protein affects the transport of 2-amino-1-methyl-6-phenylimidazo(4,5-b)pyridine (PMID 15057744)
- ABCC2 protein results in increased transport of 2-amino-1-methyl-6-phenylimidazo(4,5-b)pyridine (PMID 11306678)
- [2-amino-1-methyl-6-phenylimidazo(4,5-b)pyridine results in increased methylation of ANGPTL4 promoter] which results in decreased expression of ANGPTL4 mRNA (PMID 21489049, 21489049)
- [Decitabine co-treated with trichostatin A] inhibits the reaction [[2-amino-1-methyl-6-phenylimidazo(4,5-b)pyridine results in increased methylation of ANGPTL4 promoter] which results in decreased expression of ANGPTL4 mRNA] (PMID 21489049, 21489049)
- [2-amino-1-methyl-6-phenylimidazo(4,5-b)pyridine co-treated with Dietary Fats] results in increased mutagenesis of APC gene (PMID 11756241)
- [2-amino-1-methyl-6-phenylimidazo(4,5-b)pyridine co-treated with Dietary Fats] results in increased expression of CASP3 protein modified form (PMID 18616682)
- [2-amino-1-methyl-6-phenylimidazo(4,5-b)pyridine co-treated with Dietary Fats] results in increased expression of CCND1 mRNA (PMID 12097258, 18283038)
- Plant Preparations inhibits the reaction [2-amino-1-methyl-6-phenylimidazo(4,5-b)pyridine results in increased expression of CCND1 mRNA] (PMID 23466459)
- [2-amino-1-methyl-6-phenylimidazo(4,5-b)pyridine co-treated with Dietary Fats] results in decreased expression of CLDN3 mRNA (PMID 12097258)
- COMT protein affects the susceptibility to 2-amino-1-methyl-6-phenylimidazo(4,5-b)pyridine (PMID 12901791)
- [2-amino-1-methyl-6-phenylimidazo(4,5-b)pyridine results in increased methylation of CORO1A promoter] which results in decreased expression of CORO1A mRNA (PMID 21489049, 21489049)
- [2-amino-1-methyl-6-phenylimidazo(4,5-b)pyridine co-treated with Dietary Fats] affects the expression of CSN2 mRNA (PMID 9879772)
- [2-amino-1-methyl-6-phenylimidazo(4,5-b)pyridine co-treated with Dietary Fats] affects the localization of CTNNB1 protein (PMID 18616682)
- [2-amino-1-methyl-6-phenylimidazo(4,5-b)pyridine co-treated with Dietary Fats] results in increased expression of CTNNB1 mRNA (PMID 18283038, 18616682)
- [2-amino-1-methyl-6-phenylimidazo(4,5-b)pyridine co-treated with Dietary Fats] results in increased expression of CTNNB1 protein (PMID 11756241, 18283038, 18616682)
- [2-amino-1-methyl-6-phenylimidazo(4,5-b)pyridine co-treated with Dietary Fats] results in increased mutagenesis of CTNNB1 gene (PMID 11756241)
- Plant Preparations inhibits the reaction [2-amino-1-methyl-6-phenylimidazo(4,5-b)pyridine results in increased expression of CTNNB1 mRNA] (PMID 23466459)
- [2-amino-1-methyl-6-phenylimidazo(4,5-b)pyridine co-treated with Dietary Fats] results in decreased expression of CTSD mRNA (PMID 12097258)
- CYP1A1 protein results in increased metabolism of and results in increased activity of 2-amino-1-methyl-6-phenylimidazo(4,5-b)pyridine (PMID 1913651)
- lead nitrate inhibits the reaction [2-amino-1-methyl-6-phenylimidazo(4,5-b)pyridine results in increased expression of CYP1A1 protein] (PMID 8902619)
- [1-Naphthylisothiocyanate co-treated with 2-amino-1-methyl-6-phenylimidazo(4,5-b)pyridine] results in decreased expression of CYP1A2 protein (PMID 15598703)
- [2-amino-1-methyl-6-phenylimidazo(4,5-b)pyridine co-treated with 1-Naphthylisothiocyanate] results in decreased expression of CYP1A2 protein (PMID 15598703)
- Caffeine promotes the reaction [2-amino-1-methyl-6-phenylimidazo(4,5-b)pyridine results in increased expression of CYP1A2 mRNA] (PMID 12706856)
- CYP1A2 affects the oxidation of 2-amino-1-methyl-6-phenylimidazo(4,5-b)pyridine (PMID 10503887)
- CYP1A2 protein results in increased activity of 2-amino-1-methyl-6-phenylimidazo(4,5-b)pyridine (PMID 15598703)
- CYP1A2 protein results in increased metabolism of and results in increased activity of 2-amino-1-methyl-6-phenylimidazo(4,5-b)pyridine (PMID 1913651)
- lead nitrate inhibits the reaction [2-amino-1-methyl-6-phenylimidazo(4,5-b)pyridine results in increased expression of CYP1A2 mRNA] (PMID 8902619)
- lead nitrate inhibits the reaction [2-amino-1-methyl-6-phenylimidazo(4,5-b)pyridine results in increased expression of CYP1A2 protein] (PMID 8902619)
- CYP3A4 protein results in increased metabolism of and results in increased activity of 2-amino-1-methyl-6-phenylimidazo(4,5-b)pyridine (PMID 1913651)
- [2-amino-1-methyl-6-phenylimidazo(4,5-b)pyridine co-treated with Dietary Fats] results in increased expression of DNMT1 mRNA (PMID 12097258)
- [2-amino-1-methyl-6-phenylimidazo(4,5-b)pyridine co-treated with Dietary Fats] results in decreased expression of GSTP1 mRNA (PMID 12097258)
- [2-amino-1-methyl-6-phenylimidazo(4,5-b)pyridine co-treated with Dietary Fats] results in decreased expression of HMOX1 mRNA (PMID 12097258)
- Ascorbic Acid inhibits the reaction [2-amino-1-methyl-6-phenylimidazo(4,5-b)pyridine results in increased mutagenesis of HPRT1 gene] (PMID 12467141)
- beta Carotene inhibits the reaction [2-amino-1-methyl-6-phenylimidazo(4,5-b)pyridine results in increased mutagenesis of HPRT1 gene] (PMID 12467141)
- Vitamin E inhibits the reaction [2-amino-1-methyl-6-phenylimidazo(4,5-b)pyridine results in increased mutagenesis of HPRT1 gene] (PMID 12467141)
- [2-amino-1-methyl-6-phenylimidazo(4,5-b)pyridine results in increased abundance of 2-amino-1-methyl-6-phenolimidazo(4,5-b)pyridine-DNA adduct] which results in increased mutagenesis of HRAS gene (PMID 12507937)
- 2-amino-1-methyl-6-phenylimidazo(4,5-b)pyridine results in increased mutagenesis of and results in increased activity of HRAS (PMID 8039140)
- [2-amino-1-methyl-6-phenylimidazo(4,5-b)pyridine results in increased mutagenesis of HRAS gene] which results in increased activity of HRAS protein (PMID 9433479, 9433479)
- Dietary Fats affects the reaction [2-amino-1-methyl-6-phenylimidazo(4,5-b)pyridine results in increased mutagenesis of HRAS gene] (PMID 9433479)
- [2-amino-1-methyl-6-phenylimidazo(4,5-b)pyridine co-treated with Dietary Fats] results in decreased expression of HSPD1 mRNA (PMID 12097258)
- [2-amino-1-methyl-6-phenylimidazo(4,5-b)pyridine co-treated with Dietary Fats] results in increased expression of HSPD1 mRNA (PMID 12097258)
- [2-amino-1-methyl-6-phenylimidazo(4,5-b)pyridine co-treated with Dietary Fats] results in increased expression of HSPE1 mRNA (PMID 12097258)
- [2-amino-1-methyl-6-phenylimidazo(4,5-b)pyridine co-treated with Dietary Fats] results in decreased expression of ICAM1 mRNA (PMID 12097258)
- [2-amino-1-methyl-6-phenylimidazo(4,5-b)pyridine co-treated with Dietary Fats] results in increased expression of JUN mRNA (PMID 18283038)
- [2-amino-1-methyl-6-phenylimidazo(4,5-b)pyridine co-treated with Dietary Fats] results in decreased expression of KLF10 mRNA (PMID 12097258)
- MSH2 protein affects the susceptibility to 2-amino-1-methyl-6-phenylimidazo(4,5-b)pyridine (PMID 12901791)
- [2-amino-1-methyl-6-phenylimidazo(4,5-b)pyridine co-treated with Dietary Fats] results in increased expression of MYC mRNA (PMID 18283038, 18616682)
- [2-amino-1-methyl-6-phenylimidazo(4,5-b)pyridine co-treated with Dietary Fats] results in increased expression of MYC protein (PMID 18283038, 18616682)
- Caffeine promotes the reaction [[2-amino-1-methyl-6-phenylimidazo(4,5-b)pyridine co-treated with Dietary Fats] results in increased expression of MYC mRNA] (PMID 18283038)
- [Dietary Fats co-treated with 2-amino-1-methyl-6-phenylimidazo(4,5-b)pyridine] results in increased expression of MYC mRNA (PMID 8603490)
- Plant Preparations promotes the reaction [[2-amino-1-methyl-6-phenylimidazo(4,5-b)pyridine co-treated with Dietary Fats] results in increased expression of MYC mRNA] (PMID 18283038)
- [2-amino-1-methyl-6-phenylimidazo(4,5-b)pyridine results in increased methylation of NDN promoter] which results in decreased expression of NDN mRNA (PMID 21489049, 21489049)
- 2-(2-amino-3-methoxyphenyl)-4H-1-benzopyran-4-one inhibits the reaction [2-amino-1-methyl-6-phenylimidazo(4,5-b)pyridine results in increased secretion of PRL protein] (PMID 17909072)
- 2-amino-1-methyl-6-phenylimidazo(4,5-b)pyridine results in increased expression of and results in increased secretion of PRL protein (PMID 17909072)
- Fulvestrant inhibits the reaction [2-amino-1-methyl-6-phenylimidazo(4,5-b)pyridine results in increased expression of and results in increased secretion of PRL protein] (PMID 17909072)
- [2-amino-1-methyl-6-phenylimidazo(4,5-b)pyridine co-treated with Dietary Fats] results in decreased expression of RPS6 mRNA (PMID 12097258)
- [2-amino-1-methyl-6-phenylimidazo(4,5-b)pyridine co-treated with Dietary Fats] results in increased expression of RPS6 mRNA (PMID 12097258)
- [2-amino-1-methyl-6-phenylimidazo(4,5-b)pyridine co-treated with Dietary Fats] results in increased expression of SCD mRNA (PMID 12097258)
- [2-amino-1-methyl-6-phenylimidazo(4,5-b)pyridine co-treated with Azoxymethane] results in increased expression of STAT1 mRNA (PMID 18424890)
- [2-amino-1-methyl-6-phenylimidazo(4,5-b)pyridine co-treated with Dietary Fats] affects the expression of TF mRNA (PMID 9879772)
- [2-amino-1-methyl-6-phenylimidazo(4,5-b)pyridine co-treated with Dietary Fats] results in decreased expression of TIMP1 mRNA (PMID 12097258)
- [2-amino-1-methyl-6-phenylimidazo(4,5-b)pyridine results in increased methylation of TMEM37 promoter] which results in decreased expression of TMEM37 mRNA (PMID 21489049, 21489049)
- [2-amino-1-methyl-6-phenylimidazo(4,5-b)pyridine results in increased methylation of TP53I3 promoter] which results in decreased expression of TP53I3 mRNA (PMID 21489049, 21489049)
- UGT1A protein results in increased glucuronidation of 2-amino-1-methyl-6-phenylimidazo(4,5-b)pyridine (PMID 15944213)
- [2-amino-1-methyl-6-phenylimidazo(4,5-b)pyridine co-treated with Azoxymethane] results in increased expression of VEGFC mRNA (PMID 18424890)

Effects on cell and tissue processes:
- [2-amino-1-methyl-6-phenylimidazo(4,5-b)pyridine affects amino acid biosynthetic process] which results in decreased abundance of alpha-ketoisocaproic acid, in Feces (PMID 33945839)
- [2-amino-1-methyl-6-phenylimidazo(4,5-b)pyridine affects amino acid biosynthetic process] which results in decreased abundance of N-acetylglutamic acid, in Feces (PMID 33945839)
- [2-amino-1-methyl-6-phenylimidazo(4,5-b)pyridine affects amino acid biosynthetic process] which results in decreased abundance of Urocanic Acid, in Feces (PMID 33945839)
- [2-amino-1-methyl-6-phenylimidazo(4,5-b)pyridine affects amino acid biosynthetic process] which results in increased abundance of 2-Aminoadipic Acid, in Feces (PMID 33945839)
- [2-amino-1-methyl-6-phenylimidazo(4,5-b)pyridine affects amino acid biosynthetic process] which results in increased abundance of shikimic acid-3-phosphate, in Feces (PMID 33945839)
- 2-amino-1-methyl-6-phenylimidazo(4,5-b)pyridine results in increased cellular response to DNA damage stimulus, in Colon (PMID 33945839)
- 2-amino-1-methyl-6-phenylimidazo(4,5-b)pyridine results in increased cellular response to oxidative stress, in Dopaminergic Neurons (PMID 24718704)
- Acetylcysteine inhibits the reaction [2-amino-1-methyl-6-phenylimidazo(4,5-b)pyridine results in increased cellular response to oxidative stress], in Dopaminergic Neurons (PMID 24718704)
- Plant Extracts inhibits the reaction [2-amino-1-methyl-6-phenylimidazo(4,5-b)pyridine results in increased cellular response to oxidative stress], in Dopaminergic Neurons (PMID 24718704)
- 2-amino-1-methyl-6-phenylimidazo(4,5-b)pyridine results in increased creatinine metabolic process, in Feces (PMID 33945839)
- [2-amino-1-methyl-6-phenylimidazo(4,5-b)pyridine results in increased creatinine metabolic process] which results in increased abundance of Creatinine, in Feces (PMID 33945839)
- 2-amino-1-methyl-6-phenylimidazo(4,5-b)pyridine results in increased detection of oxidative stress, in Colon (PMID 33945839)
- [2-amino-1-methyl-6-phenylimidazo(4,5-b)pyridine results in increased detection of oxidative stress] which results in increased abundance of 3-nitrotyrosine, in Colon (PMID 33945839)
- 2-amino-1-methyl-6-phenylimidazo(4,5-b)pyridine results in increased DNA modification, in Colon (PMID 10647909)
- 2-amino-1-methyl-6-phenylimidazo(4,5-b)pyridine results in increased DNA modification, in Liver (PMID 10647909)
- beta-Naphthoflavone inhibits the reaction [2-amino-1-methyl-6-phenylimidazo(4,5-b)pyridine results in increased DNA modification], in Colon (PMID 10647909)
- Genistein inhibits the reaction [2-amino-1-methyl-6-phenylimidazo(4,5-b)pyridine results in increased DNA modification], in Colon (PMID 10647909)
- Quercetin inhibits the reaction [2-amino-1-methyl-6-phenylimidazo(4,5-b)pyridine results in increased DNA modification], in Colon (PMID 10647909)
- tangeretin inhibits the reaction [2-amino-1-methyl-6-phenylimidazo(4,5-b)pyridine results in increased DNA modification], in Colon (PMID 10647909)
- 2-amino-1-methyl-6-phenylimidazo(4,5-b)pyridine results in decreased dopamine catabolic process, in Corpus Striatum (PMID 29378243)
- [2-amino-1-methyl-6-phenylimidazo(4,5-b)pyridine results in decreased dopamine catabolic process] which results in decreased abundance of 3,4-Dihydroxyphenylacetic Acid, in Corpus Striatum (PMID 29378243)
- [2-amino-1-methyl-6-phenylimidazo(4,5-b)pyridine results in decreased dopamine catabolic process] which results in decreased abundance of Homovanillic Acid, in Corpus Striatum (PMID 29378243)
- 2-amino-1-methyl-6-phenylimidazo(4,5-b)pyridine results in increased lipid oxidation, in Plasma (PMID 10647909)
- [2-amino-1-methyl-6-phenylimidazo(4,5-b)pyridine results in increased lipid oxidation] which results in increased abundance of Malondialdehyde, in Plasma (PMID 10647909)
- beta-Naphthoflavone inhibits the reaction [2-amino-1-methyl-6-phenylimidazo(4,5-b)pyridine results in increased lipid oxidation], in Plasma (PMID 10647909)
- beta-Naphthoflavone inhibits the reaction [[2-amino-1-methyl-6-phenylimidazo(4,5-b)pyridine results in increased lipid oxidation] which results in increased abundance of Malondialdehyde], in Plasma (PMID 10647909)
- chrysin inhibits the reaction [2-amino-1-methyl-6-phenylimidazo(4,5-b)pyridine results in increased lipid oxidation], in Plasma (PMID 10647909)
- chrysin inhibits the reaction [[2-amino-1-methyl-6-phenylimidazo(4,5-b)pyridine results in increased lipid oxidation] which results in increased abundance of Malondialdehyde], in Plasma (PMID 10647909)
- Genistein inhibits the reaction [2-amino-1-methyl-6-phenylimidazo(4,5-b)pyridine results in increased lipid oxidation], in Plasma (PMID 10647909)
- Genistein inhibits the reaction [[2-amino-1-methyl-6-phenylimidazo(4,5-b)pyridine results in increased lipid oxidation] which results in increased abundance of Malondialdehyde], in Plasma (PMID 10647909)
- Quercetin inhibits the reaction [2-amino-1-methyl-6-phenylimidazo(4,5-b)pyridine results in increased lipid oxidation], in Plasma (PMID 10647909)
- Quercetin inhibits the reaction [[2-amino-1-methyl-6-phenylimidazo(4,5-b)pyridine results in increased lipid oxidation] which results in increased abundance of Malondialdehyde], in Plasma (PMID 10647909)
- 2-amino-1-methyl-6-phenylimidazo(4,5-b)pyridine results in decreased neuron projection extension, in Dopaminergic Neurons (PMID 24718704)
- Acetylcysteine inhibits the reaction [2-amino-1-methyl-6-phenylimidazo(4,5-b)pyridine results in decreased neuron projection extension], in Dopaminergic Neurons (PMID 24718704)
- Plant Extracts inhibits the reaction [2-amino-1-methyl-6-phenylimidazo(4,5-b)pyridine results in decreased neuron projection extension], in Dopaminergic Neurons (PMID 24718704)
- [2-amino-1-methyl-6-phenylimidazo(4,5-b)pyridine results in increased protein oxidation] which results in increased peptidyl-tyrosine modification, in Substantia Nigra, Dopaminergic Neurons (PMID 29378243)
- 2-amino-1-methyl-6-phenylimidazo(4,5-b)pyridine affects positive regulation of cysteine-type endopeptidase activity involved in apoptotic process, in Colon (PMID 23466459)
- Plant Preparations inhibits the reaction [2-amino-1-methyl-6-phenylimidazo(4,5-b)pyridine affects positive regulation of cysteine-type endopeptidase activity involved in apoptotic process], in Colon (PMID 23466459)
- 2-amino-1-methyl-6-phenylimidazo(4,5-b)pyridine results in increased protein oxidation, in Substantia Nigra, Dopaminergic Neurons (PMID 29378243)
- 2-amino-1-methyl-6-phenylimidazo(4,5-b)pyridine affects taurine metabolic process, in Feces (PMID 33945839)
- [2-amino-1-methyl-6-phenylimidazo(4,5-b)pyridine affects taurine metabolic process] which results in decreased abundance of Taurocholic Acid, in Feces (PMID 33945839)
